MIR127 (microRNA 127)
Signalling relations curated in SPIKE. Organism: Homo sapiens.

Downstream: MIR127 inhibits (-) BCL6 [Saito 2006, PMID 16766263]